Organism: Homo sapiens

Regulation collected from pathway and interaction resources:
AR (Androgen receptor) regulates transcription of [this gene product] [HTRIdb; PMID 20610535]

Intercellular roles and location: intracellular, receptor

Target: ITPKC
Identifier: Q96DU7
Protein name: Inositol-trisphosphate 3-kinase C